# QorR regulon

Organism: Citrobacter koseri ATCC BAA-895
Source: RegPrecise 3
Regulator type: Transcription factor
Regulation mode: repressor
Size: 2 genes in 2 operons
Method: comparative genomics reconstruction; positions are relative to the first gene's start codon

Regulated operons:
- qorB. Site: GTACTTACTAAAAGTAAGTTT at -34 (score 6.6). Genes: qorB (CKO_03618): Quinone oxidoreductase 2, NAD(P)H dependent (EC 1.6.5.2).
- qorR. Site: AAACTTACTTTTAGTAAGTAC at -43 (score 6.6). Genes: qorR (CKO_03617): Redox-sensing transcriptional regulator QorR, HxlR family.

Biological process: Energy metabolism
Regulator family: HxlR
Regulator locus tag: CKO_03617
Regulog: QorR - Enterobacteriales
